Defective SLCO1B3 causes hyperbilirubinemia, Rotor type (HBLRR)

Organism: Homo sapiens
Source: Reactome R-HSA-5619058

In the body, solute carrier organic anion transporter family member 1B3 (SLCO1B3) is expressed on the basolateral surfaces of hepatocytes and may play a role in the uptake of bilirubin (BIL), a breakdown product of heme that requires conjugation and excretion from the body. Defects in SLCO1B3 can cause hyperbilirubinemia, Rotor type (HBLRR; MIM:237450), an autosomal recessive form of primary conjugated hyperbilirubinemia. Mild jaundice, not associated with hemolysis, develops shortly after birth or in childhood (van de Steeg et al. 2012, Sticova & Jirsa 2013, Keppler 2014).
References, PMID: 24151358, 22232210, 24459177

Parent pathway: SLC transporter disorders

Steps:

Reaction 1: Defective SLCO1B3 does not transport BIL from extracellular region (blood) to cytosol (hepatocyte)
Failed reaction: it does not take place, and no products form. Normal inputs: BIL
Takes place in: extracellular region
Defective catalyst: SLCO1B3 I562* [plasma membrane], lacking its normal bile acid transmembrane transporter activity
In the body, solute carrier organic anion transporter family member 1B3 (SLCO1B3) is expressed on the basolateral surfaces of hepatocytes and may play a role in the uptake of bilirubin (BIL), a breakdown product of heme that requires conjugation and excretion from the body. Defects in SLCO1B3 can cause hyperbilirubinemia, Rotor type (HBLRR; MIM:237450), an autosomal recessive form of primary conjugated hyperbilirubinemia. SLCO1B3 mutations that can cause HBLRR are a 7.2-kb deletion, removing exon 12 and causing premature termination of the C-terminal 3 transmembrane domains (not shown here) and I562* (van de Steeg et al. 2012).
Where:
  BIL = bilirubin(2-)
References, PMID: 22232210

Participating genes (1): SLCO1B3